prostaglandin F2alpha(out) + 2 (S)-lactate(in) = prostaglandin F2alpha(in) + 2 (S)-lactate(out)
Rhea reaction RHEA:74399

Left side:
- prostaglandin F2alpha [prostaglandin F2α(1−)] (outside): CHEBI:57404; formula C20H33O5, charge -1; SMILES CCCCC[C@H](O)/C=C/[C@@H]1[C@@H](C/C=C\CCCC(=O)[O-])[C@@H](O)C[C@H]1O
- 2 x (S)-lactate (inside): CHEBI:16651; formula C3H5O3, charge -1; SMILES C[C@H](O)C(=O)[O-]
Right side:
- prostaglandin F2alpha [prostaglandin F2α(1−)] (inside): CHEBI:57404; formula C20H33O5, charge -1; SMILES CCCCC[C@H](O)/C=C/[C@@H]1[C@@H](C/C=C\CCCC(=O)[O-])[C@@H](O)C[C@H]1O
- 2 x (S)-lactate (outside): CHEBI:16651; formula C3H5O3, charge -1; SMILES C[C@H](O)C(=O)[O-]
Reaction SMILES (left to right): CCCCC[C@H](O)/C=C/[C@@H]1[C@@H](C/C=C\CCCC(=O)[O-])[C@@H](O)C[C@H]1O.C[C@H](O)C(=O)[O-].C[C@H](O)C(=O)[O-]>>CCCCC[C@H](O)/C=C/[C@@H]1[C@@H](C/C=C\CCCC(=O)[O-])[C@@H](O)C[C@H]1O.C[C@H](O)C(=O)[O-].C[C@H](O)C(=O)[O-]
Status: approved, transport across a membrane, chemically balanced.

Enzymes curated in Swiss-Prot (3 proteins, 3 organisms):
- Homo sapiens (Human): SLCO2A1, Solute carrier organic anion transporter family member 2A1 (Q92959; curator inference; PMID:10484490, PMID:8787677)
- Mus musculus (Mouse): Slco2a1, Solute carrier organic anion transporter family member 2A1 (Q9EPT5; curator inference; PMID:10484490)
- Rattus norvegicus (Rat): Slco2a1, Solute carrier organic anion transporter family member 2A1 (Q00910; by similarity)

Literature: PMID:8787677
